Purine and Pyrimidine Biosynthesis in Escherichia coli
Subsystem of Feist2007_EcMetabol_flux1 (BioModels MODEL3023609334), a genome-scale metabolic model of Escherichia coli. It holds 24 reactions and 22 genes.

1. phosphoribosylaminoimidazole carboxylase mutase rxn, EC 5.4.99.18
   5 amino 1 5 phospho D ribosyl imidazole 4 carboxylate <=> 5 phosphoribosyl 5 carboxyaminoimidazole  (cytosol)
   Genes: purE [b0523]

2. aspartate carbamoyltransferase, EC 2.1.3.2
   L Aspartate + Carbamoyl phosphate => N Carbamoyl L aspartate + H + Phosphate  (cytosol)
   Genes: pyrI [b4244] and pyrB [b4245]

3. dihydroorotase, EC 3.5.2.3
   S Dihydroorotate + H2O <=> N Carbamoyl L aspartate + H  (cytosol)
   Genes: pyrC [b1062]

4. CTP synthase glutamine, EC 6.3.4.2
   ATP + L Glutamine + H2O + UTP => ADP + CTP + L Glutamate + 2 H + Phosphate  (cytosol)
   Genes: pyrG [b2780]

5. dihydoorotic acid dehydrogenase quinone8, EC 1.3.3.1
   S Dihydroorotate + Ubiquinone 8 => Orotate + Ubiquinol 8  (cytosol)
   Genes: pyrD [b0945]

6. orotate phosphoribosyltransferase, EC 2.4.2.10
   Orotidine 5 phosphate + Diphosphate <=> Orotate + 5 Phospho alpha D ribose 1 diphosphate  (cytosol)
   Genes: pyrE [b3642]

7. glutamine phosphoribosyldiphosphate amidotransferase, EC 2.4.2.14
   L Glutamine + H2O + 5 Phospho alpha D ribose 1 diphosphate => L Glutamate + Diphosphate + 5 Phospho beta D ribosylamine  (cytosol)
   Genes: purF [b2312]

8. phosphoribosylglycinamide synthase, EC 6.3.4.13
   ATP + Glycine + 5 Phospho beta D ribosylamine <=> ADP + N1 5 Phospho D ribosyl glycinamide + H + Phosphate  (cytosol)
   Genes: purD [b4005]

9. phosphoribosylglycinamide formyltransferase, EC 2.1.2.2
   10 Formyltetrahydrofolate + N1 5 Phospho D ribosyl glycinamide <=> N2 Formyl N1 5 phospho D ribosyl glycinamide + H + 5 6 7 8 Tetrahydrofolate  (cytosol)
   Genes: purN [b2500]

10. phosphoribosylformylglycinamidine synthase, EC 6.3.5.3
   ATP + N2 Formyl N1 5 phospho D ribosyl glycinamide + L Glutamine + H2O => ADP + 2 Formamido N1 5 phospho D ribosyl acetamidine + L Glutamate + H + Phosphate  (cytosol)
   Genes: purL [b2557]

11. phosphoribosylaminoimidazole synthase, EC 6.3.3.1
   ATP + 2 Formamido N1 5 phospho D ribosyl acetamidine => ADP + 5 amino 1 5 phospho D ribosyl imidazole + 2 H + Phosphate  (cytosol)
   Genes: purM [b2499]

12. phosphoribosylaminoimidazole carboxylase, EC 6.3.4.18
   5 amino 1 5 phospho D ribosyl imidazole + ATP + Bicarbonate => 5 phosphoribosyl 5 carboxyaminoimidazole + ADP + H + Phosphate  (cytosol)
   Genes: purK [b0522]

13. phosphoribosylaminoimidazolecarboxamide formyltransferase, EC 2.1.2.3
   10 Formyltetrahydrofolate + 5 Amino 1 5 Phospho D ribosyl imidazole 4 carboxamide <=> 5 Formamido 1 5 phospho D ribosyl imidazole 4 carboxamide + 5 6 7 8 Tetrahydrofolate  (cytosol)
   Genes: purH [b4006]

14. IMP cyclohydrolase, EC 3.5.4.10
   H2O + IMP <=> 5 Formamido 1 5 phospho D ribosyl imidazole 4 carboxamide  (cytosol)
   Genes: purH [b4006]

15. GAR transformylase T, EC 2.1.2, 2.1.2.-
   ATP + Formate + N1 5 Phospho D ribosyl glycinamide => ADP + N2 Formyl N1 5 phospho D ribosyl glycinamide + H + Phosphate  (cytosol)
   Genes: purT [b1849]

16. dihydroorotic acid menaquinone 8, EC 1.3.3.1
   S Dihydroorotate + Menaquinone 8 => Menaquinol 8 + Orotate  (cytosol)
   Genes: pyrD [b0945]

17. orotidine 5 phosphate decarboxylase, EC 4.1.1.23
   H + Orotidine 5 phosphate => CO2 + UMP  (cytosol)
   Genes: pyrF [b1281]

18. phosphoribosylaminoimidazolesuccinocarboxamide synthase, EC 6.3.2.6
   5 amino 1 5 phospho D ribosyl imidazole 4 carboxylate + L Aspartate + ATP => S 2 5 Amino 1 5 phospho D ribosyl imidazole 4 carboxamidosuccinate + ADP + H + Phosphate  (cytosol)
   Genes: purC [b2476]

19. adenylosuccinate lyase, EC 4.3.2.2
   S 2 5 Amino 1 5 phospho D ribosyl imidazole 4 carboxamidosuccinate <=> 5 Amino 1 5 Phospho D ribosyl imidazole 4 carboxamide + Fumarate  (cytosol)
   Genes: purB [b1131]

20. adenylsuccinate lyase, EC 4.3.2.2
   N6 1 2 Dicarboxyethyl AMP <=> AMP + Fumarate  (cytosol)
   Genes: purB [b1131]

21. adenylosuccinate synthase, EC 6.3.4.4
   L Aspartate + GTP + IMP => N6 1 2 Dicarboxyethyl AMP + GDP + 2 H + Phosphate  (cytosol)
   Genes: purA [b4177]

22. GMP reductase, EC 1.7.1.7
   GMP + 2 H + Nicotinamide adenine dinucleotide phosphate reduced => IMP + NADP+ + Ammonium  (cytosol)
   Genes: guaC [b0104]

23. IMP dehydrogenase, EC 1.1.1.205
   H2O + IMP + NAD+ => H + Nicotinamide adenine dinucleotide reduced + Xanthosine 5 phosphate  (cytosol)
   Genes: guaB [b2508]

24. GMP synthase, EC 6.3.5.2
   ATP + L Glutamine + H2O + Xanthosine 5 phosphate => AMP + L Glutamate + GMP + 2 H + Diphosphate  (cytosol)
   Genes: guaA [b2507]

Genes: purB, purA, purH, purK, purE, pyrI, pyrB, pyrG, pyrD, pyrC, purN, purT, purF, guaC, guaA, guaB, pyrF, pyrE, purD, purM, purC, purL